Ortholog: glutamate receptor 4
KEGG ortholog K05200
Symbol: GRIA4

Pathways
* cAMP signaling pathway (map04024)
* Neuroactive ligand-receptor interaction (map04080)
* Neuroactive ligand signaling (map04082)
* Circadian entrainment (map04713)
* Retrograde endocannabinoid signaling (map04723)
* Glutamatergic synapse (map04724)
* Dopaminergic synapse (map04728)
* map04900 (map04900)
* Huntington disease (map05016)
* Pathways of neurodegeneration - multiple diseases (map05022)
* Amphetamine addiction (map05031)
* Nicotine addiction (map05033)

Diseases
* Neurodevelopmental disorder with glutamatergic synapse dysfunction (H02705)
* Neurodevelopmental disorder with or without seizures and gait abnormalities (H02888)

Functional classification
* KEGG Orthology (KO) > Brite Hierarchies > Protein families: signaling and cellular processes > Ion channels
* Ion channels > Ligand-gated channels > Glutamate (ionotropic)

Genes in model organisms
* Homo sapiens (human): GRIA4
* Mus musculus (house mouse): Gria4
* Rattus norvegicus (rat): Gria4
* Danio rerio (zebrafish): gria4b, gria4a

Cross-references
* GO: 0004971 0005234 0015277
* TC: 1.A.10.1.2

References
* Bettler B et al. Cloning of a novel glutamate receptor subunit, GluR5: expression in the nervous system during development. Neuron 5:583-95 (1990) PMID:1977421
